OptFlux repository model iLB1027: Glycine, serine and threonine metabolism;Lysine biosynthesis
Organism: an organism that the file does not name
1 reaction and 1 gene.
The model file names no subsystems; reactions are grouped by the subsystem or pathway that their identifiers have in BiGG, VMH, KEGG or MetaCyc, so a group may be only a fragment of its pathway.

1. aspartate-semialdehyde dehydrogenase, EC 1.2.1.11
   4-Phospho-L-aspartate + H+ + NADPH → L-Aspartate 4-semialdehyde + Phosphate + NADP+  (chloroplast)
   Genes: G_301587